# Imicyafos
KEGG compound C18469

Properties:
- Formula: C11H21N4O2PS
- Exact mass: 304.1123
- Mol weight: 304.35

Classification:
- Pesticides > Pesticides > Insecticides > Nematicides

Cross-references:
- CAS: 140163-89-9
- PubChem: 124489143
- ChEBI: 81768
